Regulon: CysL regulon
Species: Bacillus subtilis subsp. subtilis str. 168
Database: RegPrecise 3
Biological process: Sulfite reduction
Effector: Sulfate; Sulfite; Thiosulfate
Regulator family: LysR
Regulator locus tag: BSU37650
Regulog: CysL - Bacillales
Regulator type: Transcription factor
Regulation mode: repressor (activator)
Size: 3 genes in 2 operons
Method: comparative genomics reconstruction; positions are relative to the first gene's start codon

Regulated operons:
- cysJ-cysI. Site: ATTAGGATTCTTAAT at -116 (score 5.2). Genes: cysJ (BSU33440): Sulfite reductase [NADPH] flavoprotein alpha-component (EC 1.8.1.2); cysI (BSU33430): Sulfite reductase [NADPH] hemoprotein beta-component (EC 1.8.1.2).
- cysL. Sites: ATAAAGAAAACTAAT at -53 (score 4.7); ATATATTTCATTAAT at -31 (score 4.3). Genes: cysL (BSU37650): Transcriptional regulator for sulfite reductase, LysR family.
